Pathway figure: Prediction of the Molecular Mechanisms Underlying Erlong Zuoci Treatment of Age-Related Hearing Loss via Network Pharmacology-Based Analyses Combined with Experimental Validation
Paper: Prediction of the Molecular Mechanisms Underlying Erlong Zuoci Treatment of Age-Related Hearing Loss via Network Pharmacology-Based Analyses Combined with Experimental Validation. Qing Liu, et al. Front Pharmacol. 2021;12:719267. PMC8650627, F8
Text mining of the figure suggests these Homo sapiens genes: OPRM1, CNR1, GABBR1, GRM2, APP, CS, PTGER3, GRM3, DRD4, CNR2, DRD3, SSTR2, DRD2, ESR1, IL6, STAT1, ERBB2, PPARG, TNF, PTPN11, PC, JUN, VEGFA, PTGS2, IL2, MMP3, NOS2, EGFR, AKT1, SRC, HSP90AA1, IL18

Caption: The possible targets/pathways underlying protective effect of ELZC for ARHL. Blue diamond nodes represent each herb of the ELZC. The pink nodes represent candidate active compound and node size is proportional to their degree. The yellow nodes represent target of ELZC acting on ARHL, the red nodes represent key targets. Blue triangle nodes represent the main pathway enrichment. Edges represent interaction among botanical drugs, target, signaling pathway, and functional modules.
